Sinapoyl-CoA
KEGG compound C00411

Properties
* Formula: C32H46N7O20P3S
* Exact mass: 973.1731
* Mol weight: 973.73

Reactions
* Sinapoyl aldehyde + CoA + NADP+ <=> Sinapoyl-CoA + NADPH + H+ (R02220, EC 1.2.1.44)
* ATP + Sinapate + CoA <=> AMP + Diphosphate + Sinapoyl-CoA (R02221, EC 6.2.1.12)
* Sinapoyl-CoA + D-Glucarate <=> CoA + O-Sinapoylglucarate (R02899, EC 2.3.1.131)
* Sinapoyl-CoA + D-Glucono-1,5-lactone <=> CoA + O-Sinapoylglucarolactone (R03861, EC 2.3.1.132)
* Sinapoyl-CoA + Hydroxymalonate <=> CoA + Sinapoyltartronate (R03965, EC 2.3.1.106)
* 5-Hydroxyferuloyl-CoA + S-Adenosyl-L-methionine <=> Sinapoyl-CoA + S-Adenosyl-L-homocysteine (R06578, EC 2.1.1.104)
* 2 Sinapoyl-CoA + Spermidine <=> 2 CoA + N1,N8-Bis(sinapoyl)spermidine (R11199, EC 2.3.1.248)

Pathways
* Phenylpropanoid biosynthesis (map00940)
* Biosynthesis of phenylpropanoids (map01061)
* Metabolic pathways (map01100)
* Biosynthesis of secondary metabolites (map01110)

Classification
* Lipids > FA  Fatty acyls > FA07 Fatty esters > FA0705 Fatty acyl CoAs
* Phytochemical compounds > Phenylpropanoids > Monolignols > Sinapate derivatives

Cross-references
* CAS: 54429-80-0
* PubChem: 3701
* LIPIDMAPS: LMFA07050368
* KNApSAcK: C00007283
